# recyclin-1
KEGG ortholog K15071
Symbol: RCY1, POF6

## Functional classification
- KEGG Orthology (KO) > Brite Hierarchies > Protein families: genetic information processing > Ubiquitin system
- Ubiquitin system > Ubiquitin ligases (E3) > Multi subunit type E3 > SCF complex > Target recognizing subunit (F-box)

## Genes in model organisms
- Saccharomyces cerevisiae (budding yeast): RCY1
- Schizosaccharomyces pombe (fission yeast): pof6

## References
- Wiederkehr A et al. The F-box protein Rcy1p is involved in endocytic membrane traffic and recycling out of an early endosome in Saccharomyces cerevisiae. J Cell Biol 149:397-410 (2000) PMID:10769031
